MNXR136579: pyrimidine-nucleoside phosphorylase

Reaction: alpha-D-ribose 1-phosphate (MNXM1103205) + Thymine (MNXM1369303) = thymidine (MNXM420) + phosphate (MNXM9)
Not balanced or not checked.
Compounds:
- alpha-D-ribose 1-phosphate (MNXM1103205; chebi:57720), C5H9O8P, charge -2, SMILES O=P([O-])([O-])O[C@H]1O[C@H](CO)[C@@H](O)[C@H]1O
- Thymine (MNXM1369303; seedM:cpd00151), C5H6N2O2, charge 0, SMILES CC1C=NC(=O)NC1=O
- thymidine (MNXM420; chebi:17748), C10H14N2O5, charge 0, SMILES CC1=CN([C@H]2C[C@H](O)[C@@H](CO)O2)C(=O)NC1=O
- phosphate (MNXM9; chebi:43474), HO4P, charge -2, SMILES [H]OP(=O)([O-])[O-]

The same reaction in each source database:
- ModelSEED rxn11260 (pyrimidine-nucleoside phosphorylase; rll_314): Phosphate + Thymidine = Thymine + Ribose 1-phosphate
